# SerotoninDopamin (made or released through DDC)
Organism: Homo sapiens

Receptors in cell-cell communication lists:
DRD1 (Dopamine receptor D1): listed by CellPhoneDB v5; Signaling by Serotonin/Dopamine; ligand-receptor
DRD2 (Dopamine receptor D2): listed by CellPhoneDB v5; Signaling by Serotonin/Dopamine; ligand-receptor
DRD3 (Dopamine receptor D3): listed by CellPhoneDB v5; Signaling by Serotonin/Dopamine; ligand-receptor
DRD4 (Dopamine receptor D4): listed by CellPhoneDB v5; Signaling by Serotonin/Dopamine; ligand-receptor
DRD5 (Dopamine receptor D5): listed by CellPhoneDB v5; Signaling by Serotonin/Dopamine; ligand-receptor
HTR1A (5-hydroxytryptamine receptor 1A): listed by CellPhoneDB v5; Signaling by Serotonin/Dopamine; ligand-receptor
HTR1B (5-hydroxytryptamine receptor 1B): listed by CellPhoneDB v5; Signaling by Serotonin/Dopamine; ligand-receptor
HTR1D (5-hydroxytryptamine receptor 1D): listed by CellPhoneDB v5; Signaling by Serotonin/Dopamine; ligand-receptor
HTR1E (5-hydroxytryptamine receptor 1E): listed by CellPhoneDB v5; Signaling by Serotonin/Dopamine; ligand-receptor
HTR1F (5-hydroxytryptamine receptor 1F): listed by CellPhoneDB v5; Signaling by Serotonin/Dopamine; ligand-receptor
HTR2A (5-hydroxytryptamine receptor 2A): listed by CellPhoneDB v5; Signaling by Serotonin/Dopamine; ligand-receptor
HTR2B (5-hydroxytryptamine receptor 2B): listed by CellPhoneDB v5; Signaling by Serotonin/Dopamine; ligand-receptor
HTR2C (5-hydroxytryptamine receptor 2C): listed by CellPhoneDB v5; Signaling by Serotonin/Dopamine; ligand-receptor
HTR3A (5-hydroxytryptamine receptor 3A): listed by CellPhoneDB v5; Signaling by Serotonin/Dopamine; ligand-receptor
HTR3B (5-hydroxytryptamine receptor 3B): listed by CellPhoneDB v5; Signaling by Serotonin/Dopamine; ligand-receptor
HTR3C (5-hydroxytryptamine receptor 3C): listed by CellPhoneDB v5; Signaling by Serotonin/Dopamine; ligand-receptor
HTR3D (5-hydroxytryptamine receptor 3D): listed by CellPhoneDB v5; Signaling by Serotonin/Dopamine; ligand-receptor
HTR3E (5-hydroxytryptamine receptor 3E): listed by CellPhoneDB v5; Signaling by Serotonin/Dopamine; ligand-receptor
HTR4 (5-hydroxytryptamine receptor 4): listed by CellPhoneDB v5; Signaling by Serotonin/Dopamine; ligand-receptor
HTR5A (5-hydroxytryptamine receptor 5A): listed by CellPhoneDB v5; Signaling by Serotonin/Dopamine; ligand-receptor
HTR6 (5-hydroxytryptamine receptor 6): listed by CellPhoneDB v5; Signaling by Serotonin/Dopamine; ligand-receptor
HTR7 (5-hydroxytryptamine receptor 7): listed by CellPhoneDB v5; Signaling by Serotonin/Dopamine; ligand-receptor